Accumulation of Splice Variants and Transcripts in Response to PI3K Inhibition in T Cells
Accumulation of Splice Variants and Transcripts in Response to PI3K Inhibition in T Cells. Alice Riedel, et al. PLoS One. 2013;8(2):e50695. PMC3562341, Figure 4

Green indicates a down-regulated gene, red indicates an up-regulated gene. Spliced genes are marked in grey.

Automatic matches of the figure's words to Homo sapiens gene names (unchecked): CD28, FYN, ZAP70, SHB, LCK, GRB2, LAT, TEC, ITK, GRP, PTPN7, ELK1
